Organism: Neisseria gonorrhoeae (strain ATCC 700825 / FA 1090)

Sub-pathway: D-glyceraldehyde 3-phosphate and glycerone phosphate from D-glucose
Step 2 of 4: Glucose-6-phosphate isomerase 1, gene pgi1 (NGO_0719), UniProt Q5F8P8, EC 5.3.1.9
  alpha-D-glucose 6-phosphate = beta-D-fructose 6-phosphate [RHEA:11816]
  Location: Cytoplasm
  Function: Catalyzes the reversible isomerization of glucose-6-phosphate to fructose-6-phosphate.
  Evidence for the pathway: by sequence model
Step 2 of 4: Glucose-6-phosphate isomerase 2, gene pgi2 (NGO_1668), UniProt Q5F694, EC 5.3.1.9
  alpha-D-glucose 6-phosphate = beta-D-fructose 6-phosphate [RHEA:11816]
  Location: Cytoplasm
  Function: Catalyzes the reversible isomerization of glucose-6-phosphate to fructose-6-phosphate.
  Evidence for the pathway: by sequence model

Sub-pathway: pyruvate from D-glyceraldehyde 3-phosphate
Step 2 of 5: Phosphoglycerate kinase, gene pgk (NGO_1919), UniProt Q5F5K5, EC 2.7.2.3
  (2R)-3-phosphoglycerate + ATP = (2R)-3-phospho-glyceroyl phosphate + ADP [RHEA:14801]
  Location: Cytoplasm
  Evidence for the pathway: by sequence model
Step 3 of 5: 2,3-bisphosphoglycerate-dependent phosphoglycerate mutase, gene gpmA (NGO_1258), UniProt Q5F7C0, EC 5.4.2.11
  (2R)-2-phosphoglycerate = (2R)-3-phosphoglycerate [RHEA:15901]
  Function: Catalyzes the interconversion of 2-phosphoglycerate and 3-phosphoglycerate.
  Evidence for the pathway: by sequence model
Step 4 of 5: Enolase, gene eno (NGO_0617), UniProt Q5F8Z2, EC 4.2.1.11
  (2R)-2-phosphoglycerate = phosphoenolpyruvate + H2O [RHEA:10164]
  Cofactors: Mg(2+)
  Location: Cytoplasm. Secreted. Cell surface
  Evidence for the pathway: by sequence model

Pathway: glycolysis (carbohydrate degradation) in Neisseria gonorrhoeae (strain ATCC 700825 / FA 1090).
